A compound

## Properties
Formula: C6H5F
Exact mass: 96.0375
Mol weight: 96.10

## Reactions
this compound + NADH + Oxygen + H+ <=> 4-Fluorocyclohexadiene-cis,cis-1,2-diol + NAD+ (R08103, EC 1.14.12.-)
this compound + NADH + H+ + Oxygen <=> 1-Fluorocyclohexadiene-cis,cis-1,2-diol + NAD+ (R08104, EC 1.14.12.-)

## Pathways
Fluorobenzoate degradation (map00364)
Microbial metabolism in diverse environments (map01120)
Degradation of aromatic compounds (map01220)

The compound described above: Fluorobenzene
KEGG compound C11272

## Cross-references
CAS: 462-06-6
PubChem: 13449
NIKKAJI: J43.543K
